alpha-D-Man-(1->2)-alpha-D-Man-(1->2)-alpha-D-Man-(1->3)-[alpha-D-Man-(1->2)-alpha-D-Man-(1->3)-[alpha-D-Man-(1->2)-alpha-D-Man-(1->6)]-alpha-D-Man-(1->6)]-beta-D-Man-(1->4)-beta-D-GlcNAc-(1->4)-alpha-D-glucosaminylamine (cpd32344) in ModelSEED biochemistry

formula C70H120N3O55, charge 1, mass 1883.705; SMILES CC(=O)N[C@@H]1[C@@H](O)[C@H](O[C@@H]2O[C@H](CO)[C@@H](O[C@@H]3O[C@H](CO[C@H]4O[C@H](CO[C@H]5O[C@H](CO)[C@@H](O)[C@H](O)[C@@H]5O[C@H]5O[C@H](CO)[C@@H](O)[C@H](O)[C@@H]5O)[C@@H](O)[C@H](O[C@H]5O[C@H](CO)[C@@H](O)[C@H](O)[C@@H]5O[C@H]5O[C@H](CO)[C@@H](O)[C@H](O)[C@@H]5O)[C@@H]4O)[C@@H](O)[C@H](O[C@H]4O[C@H](CO)[C@@H](O)[C@H](O)[C@@H]4O[C@H]4O[C@H](CO)[C@@H](O)[C@H](O)[C@@H]4O[C@H]4O[C@H](CO)[C@@H](O)[C@H](O)[C@@H]4O)[C@@H]3O)[C@H](O)[C@H]2NC(C)=O)[C@@H](CO)O[C@H]1[NH3+]; InChIKey CBRCWZPEYRVZSO-ZGFWTNSWSA-O

MetaCyc CPD-20273

Formed in:
- H2O + Man9GlcNAc2-proteins <=> Protein-L-Aspartates + alpha-D-Man-(1->2)-alpha-D-Man-(1->2)-alpha-D-Man-(1->3)-[alpha-D-Man-(1->2)-alpha-D-Man-(1->3)-[alpha-D-Man-(1->2)-alpha-D-Man-(1->6)]-alpha-D-Man-(1->6)]-beta-D-Man-(1->4)-beta-D-GlcNAc-(1->4)-alpha-D-glucosaminylamine (rxn47863)
Consumed in:
- 8 H2O + alpha-D-Man-(1->2)-alpha-D-Man-(1->2)-alpha-D-Man-(1->3)-[alpha-D-Man-(1->2)-alpha-D-Man-(1->3)-[alpha-D-Man-(1->2)-alpha-D-Man-(1->6)]-alpha-D-Man-(1->6)]-beta-D-Man-(1->4)-beta-D-GlcNAc-(1->4)-alpha-D-glucosaminylamine => 8 alpha-D-Mannose + beta-1,4-D-mannopyranosyl-beta-1,4-N-acetyl-D-glucosaminyl-beta-1,4-N-acetyl-D-glucosaminylamine (rxn42072)